EC 1.10.3.2: laccase (BRENDA) (part 10 of 24)
Reaction: 4 benzenediol +

Protein in Bacillus licheniformis: studied in [Koschorreck 2008a, Forootanfar 2016, Loncar 2016, Stanzione 2020]; A0A6B9ET10 [Guan 2018]; VNQ [Sharma 2022]
Substrates and products in Bacillus licheniformis: 2,2'-azino-bis(3-ethylbenzothiazoline-6-sulfonate) + O2 -> ? [Koschorreck 2008a]; 2,6-dimethoxyphenol + O2 -> ? [Koschorreck 2008a]; caffeic acid + O2 -> ? [Koschorreck 2008a]; ferulic acid + O2 -> ? [Koschorreck 2008a]; CotA fails to oxidize coumaric acid, cinnamic acid, and vanillic acid [Koschorreck 2008a]; sinapic acid + O2 -> ? [Koschorreck 2008a]; syringaldazine + O2 -> ? [Koschorreck 2008a, Loncar 2016]; syringic acid + O2 -> 2,6-dimethoxy-1,4-benzoquinone + CO2 + H2O [Koschorreck 2008a]; 2,2'-azino-bis-(3-ethylbenzthiazoline-6-sulfonic acid) + O2 -> ? (73% of the activity compared to syringaldazine) [Loncar 2016]; 2,6-dimethoxyphenol + O2 -> ? (69% of the activity compared to syringaldazine) [Loncar 2016]; catechol + O2 -> ? (28% of the activity compared to syringaldazine) [Loncar 2016]; gallic acid + O2 -> ? (45% of the activity compared to syringaldazine) [Loncar 2016]; L-DOPA + O2 -> ? (35% of the activity compared to syringaldazine) [Loncar 2016]; the enzyme mediates C-C bond formation via oxidative coupling after one electron oxidation of phenolic group. Successful polymerization of 2-naphthol is achieved with 77% conversion of 250 mg/l 2-naphtol in 15 min [Loncar 2016]; o-dianisidine + O2 -> ? (90% of the activity compared to syringaldazine) [Loncar 2016]; p-phenylenediamine + O2 -> ? (107% of the activity compared to syringaldazine) [Loncar 2016]
Metals and ions in Bacillus licheniformis: copper (multicopper enzyme) [Guan 2018]
Activators (+) in Bacillus licheniformis: EDTA (1 mM, 1.27fold activation) [Loncar 2016]
Inhibitors (-) in Bacillus licheniformis: dithiothreitol (1 mM, complete inactivation) [Loncar 2016]; L-cysteine (1 mM, complete inactivation) [Loncar 2016]; NaN3 (1 mM, 60% inhibition) [Loncar 2016]
KM in Bacillus licheniformis: 0.0043 mM for syringaldazine (pH 7.0) [Koschorreck 2008a]; 0.0065 mM for 2,2'-azino-bis(3-ethylbenzothiazoline-6-sulfonate) (pH 4.0) [Koschorreck 2008a]; 0.0567 mM for 2,6-dimethoxyphenol (pH 7.0) [Koschorreck 2008a]
kcat in Bacillus licheniformis: 2-8 s-1 for 2,6-dimethoxyphenol (pH 7.0) [Koschorreck 2008a]; 83 s-1 for 2,2'-azino-bis(3-ethylbenzothiazoline-6-sulfonate) (pH 4.0) [Koschorreck 2008a]; 100 s-1 for syringaldazine (pH 7.0) [Koschorreck 2008a]
Function in Bacillus licheniformis: physiological function (the enzyme is involved in melanin synthesis) [Forootanfar 2016]
Source tissue in Bacillus licheniformis: endospore [Guan 2018]
Variants in Bacillus licheniformis: D500G (in Pichia pastoris 9.3folds higher expression than wild-type enzyme) [Guan 2018]; K316N (11.4-fold higher expression level. High dimerization of phenolic and decolorization of industrial dyes) [Guan 2018]
Subunits in Bacillus licheniformis: x * 65000, SDS-PAGE [Koschorreck 2008a]; x * 48000, SDS-PAGE [Sharma 2022]
Molecular weight in Bacillus licheniformis: 65000 Da (x * 65000, SDS-PAGE) [Koschorreck 2008a]; 65000 Da [Forootanfar 2016]; 48000 SDS-PAGE [Sharma 2022]
pH optimum in Bacillus licheniformis: 4.2 (oxidation of 2,2'-azino-bis(3-ethylbenzothiazoline-6-sulfonate)) [Koschorreck 2008a]; 7 (oxidation of syringaldazine or 2,6-dimethoxyphenol) [Koschorreck 2008a]; 3 (substrate: 2,2'-azino-bis-(3-ethylbenzthiazoline-6-sulfonic acid)) [Loncar 2016]; 7 (substrate: syringaldazine) [Loncar 2016]
Temperature optimum in Bacillus licheniformis: 85 °C (oxidation of 2,2'-azino-bis(3-ethylbenzothiazoline-6-sulfonate)) [Koschorreck 2008a]; 90 °C [Loncar 2016]; 55 [Sharma 2022]
pI in Bacillus licheniformis: 7 (isoelectric focusing) [Koschorreck 2008a]; 7 [Forootanfar 2016]
Thermal stability in Bacillus licheniformis: 70 °C (1 h, 57% loss of activity) [Koschorreck 2008a]; 80 °C (1 h, 92% loss of activity) [Koschorreck 2008a]; 45-52 °C (melting temperature in presence of 10% organic solvents such as acetonitrile, dimethylformamide, dimethylsulfoxide or methanol) [Loncar 2016]; 70 °C (half-life: 50 min) [Loncar 2016]; 79 °C (melting temperature at pH 7.0. Presence of 10% organic solvents such as acetonitrile, dimethylformamide, dimethylsulfoxide or methanol reduces melting temperature to 45-52°C) [Loncar 2016]
Organic solvents in Bacillus licheniformis: acetonitrile (presence of 10% organic solvent reduces melting temperature from 79°C to to 45-52°C but activity remains practically unimpaired) [Loncar 2016]; dimethyl formamide (presence of 10% organic solvent reduces melting temperature from 79°C to to 45-52°C but activity remains practically unimpaired) [Loncar 2016]; dimethyl sulfoxide (presence of 10% organic solvent reduces melting temperature from 79°C to to 45-52°C but activity remains practically unimpaired) [Loncar 2016]; Methanol (presence of 10% organic solvent reduces melting temperature from 79°C to to 45-52°C but activity remains practically unimpaired) [Loncar 2016]
Cloning in Bacillus licheniformis: expressed in Escherichia coli [Koschorreck 2008a]; heterologously expressed in Escherichia coli [Loncar 2016]; expression in Escherichia coli or in Pichia pastoris [Guan 2018]
Application in Bacillus licheniformis: energy production (a CotA mutant from Bacillus licheniformis, operating in basic media and seawater, is effective in catalyzing the bioelectrocatalytic O2 reduction, suggesting a prospective enzyme application for sustainable production of energy from seawater and oxygen) [Stanzione 2020]; synthesis synthesis of bioactive 1,4-naphthoquinones. A high yield of naphthoquinones (74.93%) with 1,4-naphthoquinone (60.61%), and its derivative 2-hydroxy-1,4-naphthoquinone (14.32%) is obtained at the optimized reaction conditions [Sharma 2022]
Names used in Bacillus licheniformis: CotA [Koschorreck 2008a, Stanzione 2020]; Benzenediol:oxygen oxidoreductase [Guan 2018]
Specific activity (µmol/min/mg) in Bacillus licheniformis: 13.17 pH and temperature not specified in the publication, crude enzyme [Sharma 2022]; 83.47 pH and temperature not specified in the publication, purified enzyme [Sharma 2022]
Temperature Stability [°C] in Bacillus licheniformis: 70 half-life: 4 h [Sharma 2022]
pH Optimum in Bacillus licheniformis: 5 [Sharma 2022]

Protein in Cerrena unicolor: two isozymes Lacc I and Lacc II [Michniewicz 2006]; studied in [Bryjak 2010, Wang 2017]
Substrates and products in Cerrena unicolor: 2,2'-azinobis(3-ethylbenzothiazoline-6-sulfonic acid) + O2 -> ? [Michniewicz 2006]; 2,6-dimethoxyphenol + O2 -> 3,3',5,5'-tetramethoxy-4-diphenoquinone + H2O [Michniewicz 2006]; syringaldazine + O2 -> ? [Michniewicz 2006]; 2,2'-azino-bis(3-ethylbenzthiazoline-6-sulfonic acid) + O2 -> ? [Bryjak 2010]; 2,2'-azino-bis-(3-ethylbenzthiazoline-6-sulfonic acid) + O2 -> ? [Wang 2017]; catechol + O2 -> ? (1.8% of the activity compared to 2,2'-azino-bis-(3-ethylbenzthiazoline-6-sulfonic acid)) [Wang 2017]; guaiacol + O2 -> ? (2.3% of the activity compared to 2,2'-azino-bis-(3-ethylbenzthiazoline-6-sulfonic acid)) [Wang 2017]; o-toluidine + O2 -> ? (15.7% of the activity compared to 2,2'-azino-bis-(3-ethylbenzthiazoline-6-sulfonic acid)) [Wang 2017]
Metals and ions in Cerrena unicolor: Cu2+ (required, stimulates up to 0.2 mM, contains type I Cu+ and type III Cu+) [Michniewicz 2006]; K+ (1.25 mM, 1.08fold activation) [Wang 2017]; Mn2+ (1.25-10 mM, slightly enhance the laccase activity of 3.810.5%) [Wang 2017]
Inhibitors (-) in Cerrena unicolor: Ca2+ (1.25 mM, 8% inhibition. 10 mM, 17% inhibition) [Wang 2017]; Cd2+ (1.25 mM, 6% inhibition. 10 mM, 20% inhibition) [Wang 2017]; Co2+ (1.25 mM, 3% inhibition. 10 mM, 17% inhibition) [Wang 2017]; Cu2+ (1.25 mM, 9% inhibition. 10 mM, 19% inhibition) [Wang 2017]; EDTA (10 mM, 10% inhibition) [Wang 2017]; Fe2+ (1.25 mM, 31% inhibition. 10 mM, 61% inhibition) [Wang 2017]; Fe3+ (1.25 mM, 46% inhibition. 10 mM, 93% inhibition) [Wang 2017]; K+ (10 mM, 4% inhibition) [Wang 2017]; Mg2+ (10 mM, 8% inhibition) [Wang 2017]; Na+ (1.25 mM, 4% inhibition. 10 mM, 20% inhibition) [Wang 2017]; Zn2+ (10 mM, 13% inhibition) [Wang 2017]
KM in Cerrena unicolor: 0.303 mM for 2,2'-azino-bis-(3-ethylbenzthiazoline-6-sulfonic acid) (pH 3.0, 25°C) [Wang 2017]
kcat in Cerrena unicolor: 286.5 s-1 for 2,2'-azino-bis-(3-ethylbenzthiazoline-6-sulfonic acid) (pH 3.0, 25°C) [Wang 2017]
kcat/KM in Cerrena unicolor: 946 mM-1 s-1 for 2,2'-azino-bis-(3-ethylbenzthiazoline-6-sulfonic acid) (pH 3.0, 25°C) [Wang 2017]
Specific activity in Cerrena unicolor: 206 µmol/min/mg (purified enzyme) [Michniewicz 2006]; the specific activity of the crude enzyme from culture broth with small amount of brown impurities is 451 units/mg and the specific activity of the 11fold purified enzyme is 5111 units/mg. The specific activity of the crude enzyme from culture broth with big amount of brown impurities is 410 units/mg and the specific activity of the 11.38fold purified enzyme is 4666 units/mg. One unit of proteolytic activity is defined as the amount of enzyme that induces absorbance increase of 1.0 per 10 min at 37°C [Bryjak 2010]
Localisation in Cerrena unicolor: extracellular [Wang 2017]
Source tissue in Cerrena unicolor: high production rate culture, overview [Michniewicz 2006]
Subunits in Cerrena unicolor: monomer (1 * 64000, isozyme Lacc I, SDS-PAGE, 1 * 57000, isozyme Lacc II, SDS-PAGE) [Michniewicz 2006]; monomer (1 * 63200,SDS-PAGE) [Wang 2017]
Molecular weight in Cerrena unicolor: 57000 Da (1 * 64000, isozyme Lacc I, SDS-PAGE, 1 * 57000, isozyme Lacc II, SDS-PAGE) [Michniewicz 2006]; 64000 Da (1 * 64000, isozyme Lacc I, SDS-PAGE, 1 * 57000, isozyme Lacc II, SDS-PAGE) [Michniewicz 2006]; 63200 Da [Wang 2017]
pH optimum in Cerrena unicolor: 3.5-5.5 (dependent on the substrate) [Michniewicz 2006]; 2.6 (substrate: 2,2'-azino-bis-(3-ethylbenzthiazoline-6-sulfonic acid)) [Wang 2017]
pH range in Cerrena unicolor: 2.5-5.5 (inactivation of isozyme Lacc I at pH 6.5, of isozyme Lacc II at pH 7.5) [Michniewicz 2006]; 2.2-4.3 (pH 2.2: about 90% of maximal activity, pH 4.3: about 60% of maximal activity, substrate: 2,2'-azino-bis-(3-ethylbenzthiazoline-6-sulfonic acid)) [Wang 2017]
Temperature optimum in Cerrena unicolor: 25 °C (assay at) [Michniewicz 2006]; 45 °C (substrate: 2,2'-azino-bis-(3-ethylbenzthiazoline-6-sulfonic acid)) [Wang 2017]
Temperature range in Cerrena unicolor: 5-75 °C (high activity at 5°C, 25 and 30% of maximum activity at 60°C for isozymes Lacc I and II, 20% at 75°C) [Michniewicz 2006]; 30-60 °C (30°C: about 55% of maximal activity, 65°C: about 55% of maximal activity, substrate: 2,2'-azino-bis-(3-ethylbenzthiazoline-6-sulfonic acid)) [Wang 2017]
pI in Cerrena unicolor: 3.6 (isozyme Lacc I, isoelectric focusing) [Michniewicz 2006]; 3.7 (isozyme Lacc II, isoelectric focusing) [Michniewicz 2006]
pH stability in Cerrena unicolor: 3 (partial inactivation of both isozymes, 60-64% remaining activity after 1 h) [Michniewicz 2006]; 7 (isozyme Lacc I and isozyme Lacc II, stable) [Michniewicz 2006]; 10 (isozyme Lacc II is stable, isozyme Lacc I loses 10% of activity within 1 h) [Michniewicz 2006]
Thermal stability in Cerrena unicolor: 25 °C (purified isozymes Lacc I and Lacc II are stable) [Michniewicz 2006]; 50 °C (60 min, purified isozyme Lacc I shows loss of 20% activity, purified isozyme Lacc II is stable) [Michniewicz 2006]; 70 °C (20 min, purified isozyme Lacc I shows complete loss of activity, isozyme Lacc II 10% after 60 min) [Michniewicz 2006]; 80 °C (rapid inactivation of purified isozyme Lacc II with 95% loss of activity within 10 min) [Michniewicz 2006]
Storage in Cerrena unicolor: 4°C, purified isozymes in 10 mM Na acetate buffer, pH 5.0, isozyme Lacc II is stable for at least 6 months, isozyme Lacc I shows 40% remaining activity after 6 months [Michniewicz 2006]
Purification in Cerrena unicolor: native enzyme 26fold by ultrafiltration/diafiltration, gel filtration and anion exchange chromatography [Michniewicz 2006]; microfiltration, ultrafiltration and acetone precipitation [Bryjak 2010]
Application in Cerrena unicolor: degradation (laccase can be efficiently used to decolorize synthetic dye and help in waste water treatment. The enzyme is effective in the decolorization of bromothymol blue, evans blue, methyl orange, and malachite green with decolorizationefficiencies of 50%-85%) [Wang 2017]; environmental protection (laccase can be efficiently used to decolorize synthetic dye and help in waste water treatment. The enzyme is effective in the decolorization of bromothymol blue, evans blue, methyl orange, and malachite green with decolorizationefficiencies of 50%-85%) [Wang 2017]
Names used in Cerrena unicolor: Lacc [Michniewicz 2006]; Benzenediol:oxygen oxidoreductase [Bryjak 2010]

Protein in Phoma sp.: lac1 (B3TLA6) (isolated from Saale river Germany) [Junghanns 2009]; isolated from surface water bodies [Junghanns 2008]
Natural substrates and products in Phoma sp.: laccases are able to oxidize a variety of substrates, ranging from mono- and polyphenols over aminophenols, methoxyphenols and aromatic amines to polycyclic aromatic hydrocarbons and certain lignin moieties [Junghanns 2009]
Substrates and products in Phoma sp.: 2,2'-azino-bis(3-ethylbenzthiazoline-6-sulfonic acid) + O2 -> ? [Junghanns 2009, Junghanns 2008]; 2,6-dimethoxyphenol + O2 -> ? [Junghanns 2009]; anthraquinonic dye Acid Blue 62 + O2 -> ? [Junghanns 2009]; guaiacol + O2 -> ? [Junghanns 2009]; syringaldazine + O2 -> ? [Junghanns 2009]
Metals and ions in Phoma sp.: copper (a blue copper-containing oxidoreductase) [Junghanns 2009]; Cu2+ (activates, increases the enzyme activity best at 0.25 mM in the culture medium) [Junghanns 2008]
Inhibitors (-) in Phoma sp.: acetic acid [Junghanns 2009]; acetone (31% (v/v) 50% inhibition) [Junghanns 2009]; acetonitrile (4.5% (v/v) 50% inhibition) [Junghanns 2009]; DMSO (40% (v/v) 50% inhibition) [Junghanns 2009]; EDTA [Junghanns 2009]; ethanol (52% (v/v) 50% inhibition) [Junghanns 2009]; formic acid [Junghanns 2009]; Isopropanol (60% (v/v) 50% inhibition) [Junghanns 2009]; methanol (52% (v/v) 50% inhibition) [Junghanns 2009]; Na2CO3 [Junghanns 2009]; NaCl [Junghanns 2009]; NaF [Junghanns 2009]; NaN3 [Junghanns 2009]; Urea [Junghanns 2009]
IC50 in Phoma sp.: 0.11 mM for NaN3 (pH 4.0, 65°C) [Junghanns 2009]; 0.23 mM for formic acid (pH 4.0, 65°C) [Junghanns 2009]; 3.7 mM for NaF (pH 4.0, 65°C) [Junghanns 2009]; 19 mM for EDTA (pH 4.0, 65°C) [Junghanns 2009]; 69 mM for Na2CO3 (pH 4.0, 65°C) [Junghanns 2009]; 80 mM for NaCl (pH 4.0, 65°C) [Junghanns 2009]; 2250 mM for Urea (pH 4.0, 65°C) [Junghanns 2009]
KM in Phoma sp.: Michaelis-Menten kinetics [Junghanns 2009]; 0.008 mM for 2,2'-azino-bis(3-ethyl-benzothiazoline-6-sulfonic acid) (pH 2.5, 65°C) [Junghanns 2009]; 0.02 mM for syringaldazine (pH 5.0, 65°C) [Junghanns 2009]; 0.266 mM for 2,6-dimethoxyphenol (pH 4.0, 65°C) [Junghanns 2009]; 0.284 mM for anthraquinonic dye Acid Blue 62 (pH 5.5, 65°C) [Junghanns 2009]; 0.648 mM for guaiacol (pH 5.5, 65°C) [Junghanns 2009]
kcat in Phoma sp.: 1.5 s-1 for syringaldazine (pH 5.0, 65°C) [Junghanns 2009]; 4.3 s-1 for 2,6-dimethoxyphenol (pH 4.0, 65°C) [Junghanns 2009]; 4.6 s-1 for guaiacol (pH 5.5, 65°C) [Junghanns 2009]; 10.6 s-1 for 2,2'-azino-bis(3-ethyl-benzothiazoline-6-sulfonic acid) (pH 2.5, 65°C) [Junghanns 2009]; 32.2 s-1 for anthraquinonic dye Acid Blue 62 (pH 5.5, 65°C) [Junghanns 2009]
Specific activity in Phoma sp.: 7.1 µmol/min/mg (purified enzyme) [Junghanns 2009]; 6322 µmol/min/mg (native enzyme in optimized culture) [Junghanns 2008]
Localisation in Phoma sp.: extracellular (the enzyme is secreted) [Junghanns 2009]
Source tissue in Phoma sp.: optimization of liquid culture conditions for high enzyme expression rates, overview [Junghanns 2008]
Post-translational modification in Phoma sp.: glycoprotein (N-glycosylation site prediction reveals five putative sites, and nine putative sites for O-glycosylation, overview) [Junghanns 2009]
Subunits in Phoma sp.: dimer (2 * 74000-75600, about, mass spectrometry and SDS-PAGE, laccase undergoes pH-dependent dimerisation) [Junghanns 2009]; the enzyme contains a signal sequence and a C-terminal conserved DSGL motif, tryptic peptide analysis, overview [Junghanns 2009]
Molecular weight in Phoma sp.: 150000-151200 Da (about, gel filtration and mass spectrometry) [Junghanns 2009]
pH optimum in Phoma sp.: 2.5-5.5 (the optimal pH values for the different substrates 2,2'-azinobis(3-ethylbenzo-6-thiazolinesulfonic) acid, 2,6-dimethoxyphenol, guaiacol, syringaldazine, and anthraquinonic dye Acid Blue 62 oxidation are pH 2.5, pH 4.5, pH 5.0, pH 5.5 and pH 5.5, respectively) [Junghanns 2009]; 4 (assay at) [Junghanns 2008]
pH range in Phoma sp.: 5-8 (activity range, at pH 7.0, about 17%, 24%, 33%, 23% and 21% of the maximum oxidation rate is observed for substrate 2,2'-azinobis(3-ethylbenzo-6-thiazolinesulfonic) acid, 2,6-dimethoxyphenol, guaiacol, syringaldazine, and anthraquinonic dye Acid Blue 62, respectively, while approximately 2%, 8%, 15%, 4% and 17% of the maximum activity in oxidation of these substrates is obtained at pH 8.0) [Junghanns 2009]
Temperature optimum in Phoma sp.: 65 °C [Junghanns 2009]
pI in Phoma sp.: 8.3 (isoelectric focussing) [Junghanns 2009]
pH stability in Phoma sp.: 4-8 (the laccase is most stable at pH 4.0, pH 7.0, and 8.0, retaining about 57%, 62%, and 65% of the initial activity, respectively, after 355 h. The enzyme is less stable at pH 5.0 and pH 6.0 and is completely inactivated within 355 h at pH 2.0) [Junghanns 2009]
Thermal stability in Phoma sp.: 4-45 °C (the enzyme is most stable between 4°C and room temperature. After 288 h, the recovered activities correspond to approximately 51% at 4°C, 57% at 15°C and 49% at room temperature of the initial activity. The laccase is nearly completely inactivated at 35°C after 288 h and at 45°C after 24 h) [Junghanns 2009]
Purification in Phoma sp.: native enzyme 117fold by hydrophobic interaction chromatography and gel filtration [Junghanns 2009]
Application in Phoma sp.: laccases are versatile biocatalysts with various potential biotechnological applications, e.g. the treatment of industrial waste waters, the detoxification of environmental pollutants, or the functionalization of renewable polymeric materials [Junghanns 2008]

Protein in Cerrena sp.: A0A0A0Q5C7 [Yang 2014]
Substrates and products in Cerrena sp.: 2,2'-azino-bis-(3-ethylbenzthiazoline-6-sulfonic acid) + O2 -> ? (catalytic efficiency on 2,2'-azino-bis-(3-ethylbenzthiazoline-6-sulfonic acid) is 7.5 times of that on 2,6-dimethoxyphenol, 22 times of that on catechol and 65times higher than that on guaiacol) [Yang 2014]; 2,6-dimethoxyphenol + O2 -> ? [Yang 2014]; catechol + O2 -> ? [Yang 2014]; guaiacol + O2 -> ? [Yang 2014]
Metals and ions in Cerrena sp.: Ca2+ (slightly stimulatory) [Yang 2014]; K+ (slightly stimulatory) [Yang 2014]; Mg2+ (slightly stimulatory) [Yang 2014]; Mn2+ (slightly stimulatory) [Yang 2014]; Na+ (slightly stimulatory) [Yang 2014]; Zn2+ (slightly stimulatory) [Yang 2014]
Inhibitors (-) in Cerrena sp.: dithiothreitol (0.1 mM, activity is reduced to 5.9%) [Yang 2014]; Fe2+ (10 mM, 94% loss of activity) [Yang 2014]; kojic acid (12.5 mM, about 50% loss of activity) [Yang 2014]; L-cysteine (0.1 mM, activity is reduced to 5.5%) [Yang 2014]; Li+ (10 mM, 51% loss of activity) [Yang 2014]; no significant loss of activity loss at 10 mM EDTA [Yang 2014]; SDS (0.1 mM, activity is reduced to 11.4%) [Yang 2014]; Sodium azide (0.1 mM, activity is reduced to 9.2%) [Yang 2014]
KM in Cerrena sp.: 0.0934 mM for 2,2'-azino-bis-(3-ethylbenzthiazoline-6-sulfonic acid) (pH and temperature not specified in the publication) [Yang 2014]; 0.2 mM for 2,6-dimethoxyphenol (pH and temperature not specified in the publication) [Yang 2014]; 0.3 mM for guaiacol (pH and temperature not specified in the publication) [Yang 2014]; 0.529 mM for catechol (pH and temperature not specified in the publication) [Yang 2014]
kcat in Cerrena sp.: 128.1 s-1 for guaiacol (pH and temperature not specified in the publication) [Yang 2014]; 626 s-1 for catechol (pH and temperature not specified in the publication) [Yang 2014]; 703.7 s-1 for 2,6-dimethoxyphenol (pH and temperature not specified in the publication) [Yang 2014]; 2468 s-1 for 2,2'-azino-bis-(3-ethylbenzthiazoline-6-sulfonic acid) (pH and temperature not specified in the publication) [Yang 2014]
kcat/KM in Cerrena sp.: 400 mM-1 s-1 for guaiacol (pH and temperature not specified in the publication) [Yang 2014]; 1200 mM-1 s-1 for catechol (pH and temperature not specified in the publication) [Yang 2014]; 2642 mM-1 s-1 for 2,2'-azino-bis-(3-ethylbenzthiazoline-6-sulfonic acid) (pH and temperature not specified in the publication) [Yang 2014]; 3500 mM-1 s-1 for 2,6-dimethoxyphenol (pH and temperature not specified in the publication) [Yang 2014]
Specific activity in Cerrena sp.: 1.95 µmol/min/mg (pH and temperature not specified in the publication) [Yang 2014]
Source tissue in Cerrena sp.: mycelium [Yang 2014]
Post-translational modification in Cerrena sp.: glycoprotein (7.2% carbohydrate) [Yang 2014]
Subunits in Cerrena sp.: x * 58600, SDS-PAGE [Yang 2014]
Molecular weight in Cerrena sp.: 58600 Da [Yang 2014]
pH optimum in Cerrena sp.: 3 (substrate: 2,2'-azino-bis-(3-ethylbenzthiazoline-6-sulfonic acid) or 2,6-dimethoxyphenol) [Yang 2014]; 4 (substrate: guaiacol) [Yang 2014]; 4.5 (substrate: catechol) [Yang 2014]
Temperature optimum in Cerrena sp.: 45 °C (substrate: 2,2'-azino-bis-(3-ethylbenzthiazoline-6-sulfonic acid)) [Yang 2014]; 45-50 °C (substrate: guaiacol or catechol) [Yang 2014]; 50 °C (substrate: 2,6-dimethoxyphenol) [Yang 2014]
Temperature range in Cerrena sp.: 25-65 °C (the enzyme displays more than 50% of maximal activity between 25°C and 65°C against guaiacol, catechol or 2,6-dimethoxyphenol. At 65°C for 2,2'-azino-bis-(3-ethylbenzthiazoline-6-sulfonic acid), the relative activity of LacA is 45%) [Yang 2014]
pH stability in Cerrena sp.: 2 (activity decreases to approximately 1% at the end of 105 h incubation. t1/2: 18 h) [Yang 2014]; 3 (activity decreases to approximately 20% at the end of 105 h incubation. t1/2: 43 h) [Yang 2014]; 4 (105 h, 56% residual enzyme activity is retained) [Yang 2014]; 5 (or above, 105 h, more than 80% residual enzyme activity is retained) [Yang 2014]
Thermal stability in Cerrena sp.: 50 °C (150 min, 85% of the original enzyme activity is retained) [Yang 2014]; 60 °C (150 min, 56% of the original enzyme activity is retained) [Yang 2014]; 70 °C (inactivated after 20 min) [Yang 2014]; 80 °C (inactivated after 2 min) [Yang 2014]
Organic solvents in Cerrena sp.: acetonitrile (25% (v/v), 4 h, 25°C, no loss of activity) [Yang 2014]; dimethylformamide (25% (v/v),4 h, 25°C, no loss of activity) [Yang 2014]; DMSO (25% (v/v), 4 h, 25°C, no loss of activity) [Yang 2014]; Ethanol (25% (v/v), 4 h, 25°C, no loss of activity) [Yang 2014]; Methanol (25% (v/v), 4 h, 25°C, no loss of activity) [Yang 2014]
Application in Cerrena sp.: degradation (the enzyme is potentially useful for industrial and environmental applications such as textile finishing and wastewater treatment. It decolorizes structurally different dyes and a real textile effluent) [Yang 2014]; environmental protection (the enzyme is potentially useful for industrial and environmental applications such as textile finishing and wastewater treatment. It decolorizes structurally different dyes and a real textile effluent) [Yang 2014]
Names used in Cerrena sp.: LacA [Yang 2014]

Protein in basidiomycete PM1: Q12571 [de Salas 2019]
Substrates and products in basidiomycete PM1: 1-hydroxybenzotriazole + O2 -> ? [de Salas 2019]; 2,2'-azino-bis(3-ethylbenzothiazoline-6-sulfonic acid) + O2 -> ? [de Salas 2019]; 2,6-dimethoxyphenol + O2 -> ? [de Salas 2019]; 4-hydroxybenzoic acid + O2 -> ? [de Salas 2019]; guaiacol + O2 -> ? [de Salas 2019]; N,N-dimethyl-p-phenylenediamine + O2 -> ? [de Salas 2019]
KM in basidiomycete PM1: 0.0013 mM for 2,2'-azino-bis(3-ethylbenzothiazoline-6-sulfonic acid) (pH 3.0, temperature not specified in the publication) [de Salas 2019]; 0.002 mM for 2,2'-azino-bis(3-ethylbenzothiazoline-6-sulfonic acid) (pH 3.0, temperature not specified in the publication, wild-type PM1 laccase) [de Salas 2019]; 0.01 mM for 2,6-dimethoxyphenol (pH 5.0, temperature not specified in the publication, wild-type PM1 laccase) [de Salas 2019]; 0.05 mM for 2,6-dimethoxyphenol (pH 5.0, temperature not specified in the publication) [de Salas 2019]; 0.24 mM for guaiacol (pH 5.0, temperature not specified in the publication, wild-type PM1 laccase) [de Salas 2019]; 0.29 mM for N,N-Dimethyl-p-phenylenediamine (pH 4.0, temperature not specified in the publication) [de Salas 2019]; 1.04 mM for guaiacol (pH 5.0, temperature not specified in the publication) [de Salas 2019]; 1.06 mM for N,N-Dimethyl-p-phenylenediamine (pH 4.0, temperature not specified in the publication, wild-type PM1 laccase) [de Salas 2019]; 1.41 mM for 4-hydroxybenzoic acid (pH 5.0, temperature not specified in the publication) [de Salas 2019]; 1.96 mM for 4-hydroxybenzoic acid (pH 5.0, temperature not specified in the publication, wild-type PM1 laccase) [de Salas 2019]; 34.1 mM for 1-hydroxybenzotriazole (pH 5.0, temperature not specified in the publication) [de Salas 2019]; 47.7 mM for 1-hydroxybenzotriazole (pH 5.0, temperature not specified in the publication, wild-type PM1 laccase) [de Salas 2019]
kcat in basidiomycete PM1: 2.85 s-1 for guaiacol (pH 5.0, temperature not specified in the publication, wild-type PM1 laccase) [de Salas 2019]; 3.02 s-1 for 4-hydroxybenzoic acid (pH 5.0, temperature not specified in the publication, wild-type PM1 laccase) [de Salas 2019]; 8.6 s-1 for 4-hydroxybenzoic acid (pH 5.0, temperature not specified in the publication, engineered enzyme 7D5) [de Salas 2019]; 10.5 s-1 for guaiacol (pH 5.0, temperature not specified in the publication, engineered enzyme 7D5) [de Salas 2019]; 13.2 s-1 for 2,6-dimethoxyphenol (pH 5.0, temperature not specified in the publication, wild-type PM1 laccase) [de Salas 2019]; 15.5 s-1 for 1-hydroxybenzotriazole (pH 5.0, temperature not specified in the publication, wild-type PM1 laccase) [de Salas 2019]; 28.8 s-1 for 1-hydroxybenzotriazole (pH 5.0, temperature not specified in the publication, engineered enzyme 7D5) [de Salas 2019]; 44.4 s-1 for 2,2'-azino-bis(3-ethylbenzothiazoline-6-sulfonic acid) (pH 3.0, temperature not specified in the publication, wild-type PM1 laccase) [de Salas 2019]; 45.3 s-1 for 2,6-dimethoxyphenol (pH 5.0, temperature not specified in the publication, engineered enzyme 7D5) [de Salas 2019]; 108.6 s-1 for N,N-Dimethyl-p-phenylenediamine (pH 4.0, temperature not specified in the publication, wild-type PM1 laccase) [de Salas 2019]; 240 s-1 for 2,2'-azino-bis(3-ethylbenzothiazoline-6-sulfonic acid) (pH 3.0, temperature not specified in the publication, engineered enzyme 7D5) [de Salas 2019]; 938 s-1 for N,N-Dimethyl-p-phenylenediamine (pH 4.0, temperature not specified in the publication, engineered enzyme 7D5) [de Salas 2019]
kcat/KM in basidiomycete PM1: 0.33 mM-1 s-1 for 1-hydroxybenzotriazole (pH 5.0, temperature not specified in the publication, wild-type PM1 laccase) [de Salas 2019]; 0.84 mM-1 s-1 for 1-hydroxybenzotriazole (pH 5.0, temperature not specified in the publication) [de Salas 2019]; 1.54 mM-1 s-1 for 4-hydroxybenzoic acid (pH 5.0, temperature not specified in the publication, wild-type PM1 laccase) [de Salas 2019]; 6.1 mM-1 s-1 for 4-hydroxybenzoic acid (pH 5.0, temperature not specified in the publication) [de Salas 2019]; 10.1 mM-1 s-1 for guaiacol (pH 5.0, temperature not specified in the publication) [de Salas 2019]; 11.9 mM-1 s-1 for guaiacol (pH 5.0, temperature not specified in the publication, wild-type PM1 laccase) [de Salas 2019]; 102 mM-1 s-1 for N,N-Dimethyl-p-phenylenediamine (pH 4.0, temperature not specified in the publication, wild-type PM1 laccase) [de Salas 2019]; 905 mM-1 s-1 for 2,6-dimethoxyphenol (pH 5.0, temperature not specified in the publication) [de Salas 2019]; 1325 mM-1 s-1 for 2,6-dimethoxyphenol (pH 5.0, temperature not specified in the publication, wild-type PM1 laccase) [de Salas 2019]; 3253 mM-1 s-1 for N,N-Dimethyl-p-phenylenediamine (pH 4.0, temperature not specified in the publication) [de Salas 2019]; 26106 mM-1 s-1 for 2,2'-azino-bis(3-ethylbenzothiazoline-6-sulfonic acid) (pH 3.0, temperature not specified in the publication, wild-type PM1 laccase) [de Salas 2019]; 184500 mM-1 s-1 for 2,2'-azino-bis(3-ethylbenzothiazoline-6-sulfonic acid) (pH 3.0, temperature not specified in the publication) [de Salas 2019]
Post-translational modification in basidiomycete PM1: glycoprotein (glycosylation degrees around 5% for wild-type enzyme PM1L and 5-17% for mutant enzyme 7D5) [de Salas 2019]
Subunits in basidiomycete PM1: monomer (enzyme forms monomers in solution) [de Salas 2019]
Molecular weight in basidiomycete PM1: 65000 Da (MALDI/TOF-TOF analyses, PM1 laccase) [de Salas 2019]
pH stability in basidiomycete PM1: 2 (mutant laccase 7D5 at pH 2 is dramatically diminished after 24 h) [de Salas 2019]; 2 (PM1 laccase displays high stability at extreme pH values. It retains 60% of the initial activity after 24 h at pH 2) [de Salas 2019]; 9 (mutant laccase 7D5 retains 75% activity after 24 h at pH 9) [de Salas 2019]; 9 (PM1 laccase displays high stability at extreme pH values. It retains 100% of the initial activity after 24 h at pH 9) [de Salas 2019]
Thermal stability in basidiomycete PM1: 50 °C (t1/2: 40.3 h (wild-type PM1 laccase), t1/2: 21.7 h (mutant 7D5 laccase)) [de Salas 2019]; 60 °C (t1/2: 4.85 h (wild-type PM1 laccase), t1/2: 2.8 h (mutant 7D5 laccase)) [de Salas 2019]; 70 °C (t1/2: 1.6 h (wild-type PM1 laccase), t1/2: 0.22 h (mutant 7D5 laccase)) [de Salas 2019]; 75 °C (mutant 7D5 laccase is notably activated at high temperature (laccase activity increases around 60% during the first 5 min of incubation at 75°C) whereas PM1 laccase is not) [de Salas 2019]; 79 °C (T50: 10 min, wild-type PM1 laccase) [de Salas 2019]; 80 °C (t1/2: 0.12 h (wild-type PM1 laccase), t1/2: 0.03 h (mutant 7D5 laccase)) [de Salas 2019]
Crystal structure in basidiomycete PM1: hanging-drop vapour-diffusion method, 2.3 A resolution [de Salas 2019]
Cloning in basidiomycete PM1: expression in Saccharomyces cerevisiae [de Salas 2019]
Names used in basidiomycete PM1: PM1 laccase [de Salas 2019]

References:
[Michniewicz 2006] Michniewicz, A.; Ullrich, R.; Ledakowicz, S.; Hofrichter, M. The white-rot fungus Cerrena unicolor strain 137 produces two laccase isoforms with different physico-chemical and catalytic properties (2006), Appl. Microbiol. Biotechnol., 69, 682-688.
[Koschorreck 2008a] Koschorreck, K.; Richter, S.M.; Ene, A.B.; Roduner, E.; Schmid, R.D.; Urlacher, V.B. Cloning and characterization of a new laccase from Bacillus licheniformis catalyzing dimerization of phenolic acids (2008), Appl. Microbiol. Biotechnol., 79, 217-224.
[Junghanns 2009] Junghanns, C.; Pecyna, M.J.; Boehm, D.; Jehmlich, N.; Martin, C.; von Bergen, M.; Schauer, F.; Hofrichter, M.; Schlosser, D. Biochemical and molecular genetic characterisation of a novel laccase produced by the aquatic ascomycete Phoma sp. UHH 5-1-03 (2009), Appl. Microbiol. Biotechnol., 84, 1095-1105.
[Junghanns 2008] Junghanns, C.; Parra, R.; Keshavarz, T.; Schlosser, D. Towards higher laccase activities produced by aquatic ascomycetous fungi through combination of elicitors and an alternative substrate (2008), Eng. Life Sci., 8, 277-285.
[Bryjak 2010] Bryjak, J.; Rekuc, A. Effective purification of Cerrena unicolor laccase using microfiltration, ultrafiltration and acetone precipitation (2010), Appl. Biochem. Biotechnol., 160, 2219-2235.
[Forootanfar 2016] Forootanfar, H.; Faramarzi, M.A. Insights into laccase producing organisms, fermentation states, purification strategies, and biotechnological applications (2016), Biotechnol. Prog., 31, 1443-1463 .
[Wang 2017] Wang, S.S.; Ning, Y.J.; Wang, S.N.; Zhang, J.; Zhang, G.Q.; Chen, Q.J. Purification, characterization, and cloning of an extracellular laccase with potent dye decolorizing ability from white rot fungus Cerrena unicolor GSM-01 (2017), Int. J. Biol. Macromol., 95, 920-927 .
[Loncar 2016] Loncar, N.; Bozic, N.; Vujcic, Z. Expression and characterization of a thermostable organic solvent-tolerant laccase from Bacillus licheniformis ATCC 9945a (2016), J. Mol. Catal. B, 134, 390-395 .
[Yang 2014] Yang, J.; Lin, Q.; Ng, T.B.; Ye, X.; Lin, J. Purification and characterization of a novel laccase from Cerrena sp. HYB07 with dye decolorizing ability (2014), PLOS ONE, 9, e110834 .
[Stanzione 2020] Stanzione, I.; Pezzella, C.; Giardina, P.; Sannia, G.; Piscitelli, A. Beyond natural laccases extension of their potential applications by protein engineering (2020), Appl. Microbiol. Biotechnol., 104, 915-924 .
[Guan 2018] Guan, Z.B.; Luo, Q.; Wang, H.R.; Chen, Y.; Liao, X.R. Bacterial laccases promising biological green tools for industrial applications (2018), Cell. Mol. Life Sci., 75, 3569-3592 .
[de Salas 2019] de Salas, F.; Canadas, R.; Santiago, G.; Virseda-Jerez, A.; Vind, J.; Gentili, P.; Martinez, A.T.; Guallar, V.; Munoz, I.G.; Camarero, S. Structural and biochemical insights into an engineered high-redox potential laccase overproduced in Aspergillus (2019), Int. J. Biol. Macromol., 141, 855-867 .
[Sharma 2022] Sharma, V.; Pugazhenthi, G.; Vasanth, D. Production and characterization of a novel thermostable laccase from Bacillus licheniformis VNQ and its application in synthesis of bioactive 1,4-naphthoquinones (2022), J. Biosci. Bioeng., 133, 8-16 .